RHEA:19945: alpha-1,6-mannosyl-glycoprotein 4-beta-N-acetylglucosaminyltransferase

Enzyme classification: EC 2.4.1.201, alpha-1,6-mannosyl-glycoprotein 4-beta-N-acetylglucosaminyltransferase
Equation: N(4)-{beta-D-GlcNAc-(1->2)-[beta-D-GlcNAc-(1->4)]-alpha-D-Man-(1->3)-[beta-D-GlcNAc-(1->2)-[beta-D-GlcNAc-(1->6)]-alpha-D-Man-(1->6)]-beta-D-Man-(1->4)-beta-D-GlcNAc-(1->4)-beta-D-GlcNAc}-L-asparaginyl-[protein] + UDP-N-acetyl-alpha-D-glucosamine = N(4)-{beta-D-GlcNAc-(1->2)-[beta-D-GlcNAc-(1->4)]-alpha-D-Man-(1->3)-[beta-D-GlcNAc-(1->2)-[beta-D-GlcNAc-(1->4)]-[beta-D-GlcNAc-(1->6)]-alpha-D-Man-(1->6)]-beta-D-Man-(1->4)-beta-D-GlcNAc-(1->4)-beta-D-GlcNAc}-L-asparaginyl-[protein] + UDP + H(+)
Left side:
- N(4)-{beta-D-GlcNAc-(1->2)-[beta-D-GlcNAc-(1->4)]-alpha-D-Man-(1->3)-[beta-D-GlcNAc-(1->2)-[beta-D-GlcNAc-(1->6)]-alpha-D-Man-(1->6)]-beta-D-Man-(1->4)-beta-D-GlcNAc-(1->4)-beta-D-GlcNAc}-L-asparaginyl-[protein]: GENERIC:14377; reactive part N(4)-{beta-D-GlcNAc-(1->2)-[beta-D-GlcNAc-(1->4)]-alpha-D-Man-(1->3)-[beta-D-GlcNAc-(1->2)-[beta-D-GlcNAc-(1->6)]-alpha-D-Man-(1->6)]-beta-D-Man-(1->4)-beta-D-GlcNAc-(1->4)-beta-D-GlcNAc}-L-Asn residue (CHEBI:139510)
- UDP-N-acetyl-alpha-D-glucosamine [UDP-N-acetyl-α-D-glucosamine(2−)]: CHEBI:57705; formula C17H25N3O17P2, charge -2; SMILES CC(=O)N[C@H]1[C@@H](OP(=O)([O-])OP(=O)([O-])OC[C@H]2O[C@@H](n3ccc(=O)[nH]c3=O)[C@H](O)[C@@H]2O)O[C@H](CO)[C@@H](O)[C@@H]1O
Right side:
- N(4)-{beta-D-GlcNAc-(1->2)-[beta-D-GlcNAc-(1->4)]-alpha-D-Man-(1->3)-[beta-D-GlcNAc-(1->2)-[beta-D-GlcNAc-(1->4)]-[beta-D-GlcNAc-(1->6)]-alpha-D-Man-(1->6)]-beta-D-Man-(1->4)-beta-D-GlcNAc-(1->4)-beta-D-GlcNAc}-L-asparaginyl-[protein]: GENERIC:14384; reactive part N(4)-{beta-D-GlcNAc-(1->2)-[beta-D-GlcNAc-(1->4)]-alpha-D-Man-(1->3)-[beta-D-GlcNAc-(1->2)-[beta-D-GlcNAc-(1->4)]-[beta-D-GlcNAc-(1->6)]-alpha-D-Man-(1->6)]-beta-D-Man-(1->4)-beta-D-GlcNAc-(1->4)-beta-D-GlcNAc}-L-Asn residue (CHEBI:139513)
- UDP [UDP(3−)]: CHEBI:58223; formula C9H11N2O12P2, charge -3; SMILES O=c1ccn([C@@H]2O[C@H](COP(=O)([O-])OP(=O)([O-])[O-])[C@@H](O)[C@H]2O)c(=O)[nH]1
- H(+) [hydron]: CHEBI:15378; formula H, charge 1; SMILES [H+]
Reaction SMILES (left to right): *N[C@@H](CC(=O)N[C@@H]1O[C@H](CO)[C@@H](O[C@@H]2O[C@H](CO)[C@@H](O[C@@H]3O[C@H](CO[C@H]4O[C@H](CO[C@]5([H])O[C@H](CO)[C@@H](O)[C@H](O)[C@H]5NC(C)=O)[C@@H](O)[C@H](O)[C@@H]4O[C@@H]4O[C@H](CO)[C@@H](O)[C@H](O)[C@H]4NC(C)=O)[C@@H](O)[C@H](O[C@H]4O[C@H](CO)[C@@H](O[C@@H]5O[C@H](CO)[C@@H](O)[C@H](O)[C@H]5NC(C)=O)[C@H](O)[C@@H]4O[C@@H]4O[C@H](CO)[C@@H](O)[C@H](O)[C@H]4NC(C)=O)[C@@H]3O)[C@H](O)[C@H]2NC(C)=O)[C@H](O)[C@H]1NC(C)=O)C(*)=O.CC(=O)N[C@H]1[C@@H](OP(=O)([O-])OP(=O)([O-])OC[C@H]2O[C@@H](N3C=CC(=O)NC3=O)[C@H](O)[C@@H]2O)O[C@H](CO)[C@@H](O)[C@@H]1O>>*N[C@@H](CC(=O)N[C@@H]1O[C@H](CO)[C@@H](O[C@@H]2O[C@H](CO)[C@@H](O[C@@H]3O[C@H](CO[C@H]4O[C@H](CO[C@]5([H])O[C@H](CO)[C@@H](O)[C@H](O)[C@H]5NC(C)=O)[C@@H](O[C@@H]5O[C@H](CO)[C@@H](O)[C@H](O)[C@H]5NC(C)=O)[C@H](O)[C@@H]4O[C@@H]4O[C@H](CO)[C@@H](O)[C@H](O)[C@H]4NC(C)=O)[C@@H](O)[C@H](O[C@H]4O[C@H](CO)[C@@H](O[C@@H]5O[C@H](CO)[C@@H](O)[C@H](O)[C@H]5NC(C)=O)[C@H](O)[C@@H]4O[C@@H]4O[C@H](CO)[C@@H](O)[C@H](O)[C@H]4NC(C)=O)[C@@H]3O)[C@H](O)[C@H]2NC(C)=O)[C@H](O)[C@H]1NC(C)=O)C(*)=O.O=C1C=CN([C@@H]2O[C@H](COP(=O)([O-])OP(=O)([O-])[O-])[C@@H](O)[C@H]2O)C(=O)N1.[H+]
Status: approved, chemically balanced.
Gene Ontology function: GO:0047253 alpha-1,6-mannosylglycoprotein 4-beta-N-acetylglucosaminyltransferase activity
Cross-references: MetaCyc 2.4.1.201-RXN; KEGG R05992

Enzymes curated in Swiss-Prot (1 proteins, 1 organisms):
- Gallus gallus (Chicken): MGAT4C, Alpha-1,6-mannosyl-glycoprotein 4-beta-N-acetylglucosaminyltransferase (Q9DGD1; physiological direction left-to-right; experimental; PMID:10903319, PMID:10962001, PMID:16428802)

Literature: PMID:2525556, PMID:10962001, PMID:10903319
